ATP2B2-IT2 (Homo sapiens): relations recorded in Comparative Toxicogenomics Database

ATP2B2-IT2 is affected by aflatoxin B1 [PMID 30157460]; benzo[a]pyrene [PMID 30157460].